Diethylhexyl Phthalate
Oryziinae, Comparative Toxicogenomics Database, MeSH D004051

Diethylhexyl Phthalate binds to protein:
- ESR1 (PMID 19913605)
